# MAP3K8 (mitogen-activated protein kinase kinase kinase 8)

Organism: Homo sapiens
Source: PhosphoSitePlus kinase-substrate dataset
Notation: residue and position, then seven residues on each side, with modifiable residues in lower case

Substrates (18):
- MAP2K6 (mitogen-activated protein kinase kinase 6): S207 IsGyLVDsVAKtIDA in Pkinase (in vitro)
- CHEK1 (checkpoint kinase 1): S345 LVQGIsFsQPtCPDH (in vitro)
- CDK1 (cyclin dependent kinase 1): T161 GIPIRVytHEVVTLW in Pkinase (in vitro)
- IRF3 (interferon regulatory factor 3): T180 sPsLDNPtPFPNLGP (in vivo); S175 PQPLRsPsLDNPtPF (in vivo); S123 DFSQPDTsPDTNGGG (in vivo); S188 PFPNLGPsENPLkRL (in vivo); S173 PCPQPLRsPsLDNPt (in vivo)
- H2BC3 (H2B clustered histone 3): S32 DGKkRKRsRkEsysI in Histone (in vitro)
- MSN (moesin): T558 LGRDKyKtLRQIRQG in ERM_C (in vitro)
- EIF4G1 (eukaryotic translation initiation factor 4 gamma 1): S1147 VVQRssLsRERGEKA (in vitro)
- NPM1 (nucleophosmin 1): T199 VkKsIrDtPAkNAQK (in vivo and in vitro)
- RPS6KA1 (ribosomal protein S6 kinase A1): S380 HQLFRGFsFVAtGLM in Pkinase_C (in vitro)
- EIF4EBP1 (eukaryotic translation initiation factor 4E binding protein 1): T70 rNsPVtktPPRDLPt in eIF_4EBP (in vitro)
- EZR (ezrin): T567 QGRDkyKtLRQIRQG in ERM_C (in vitro)
- PLK1 (polo like kinase 1): S137 LELCRRRsLLELHkR in Pkinase (in vivo and in vitro); T210 YDGERKktLCGtPNy in Pkinase (in vitro)
- MAP2K3 (mitogen-activated protein kinase kinase 3): S218 IsGyLVDsVAKtMDA in Pkinase (in vitro)
- MAP2K1 (mitogen-activated protein kinase kinase 1): S222 LIDsMANsFVGtRSY in Pkinase (in vivo and in vitro); S218 VsGQLIDsMANsFVG in Pkinase (in vivo and in vitro)
- CREB1 (cAMP responsive element binding protein 1): S119 EILsRRPsyRkILND in pKID (in vitro)
- MAP2K2 (mitogen-activated protein kinase kinase 2): S222 VsGQLIDsMANsFVG in Pkinase (in vivo and in vitro); S226 LIDsMANsFVGtRSY in Pkinase (in vivo and in vitro)
- RDX (radixin): T564 AGRDKyKtLRQIRQG in ERM_C (in vitro)
- ABL1 (ABL proto-oncogene 1, non-receptor tyrosine kinase): T735 DTEWRSVtLPRDLQS (in vitro)
